Dimethylphenylpiperazinium Iodide
Bos taurus, Comparative Toxicogenomics Database, MeSH D004246

Interactions in context:
- Dimethylphenylpiperazinium Iodide inhibits the reaction [epibatidine binds to [CHRNA3 protein binds to CHRNB4 protein]] (PMID 12770692)
